Class: enzyme

Ligands:
- XNT [PMID: 18391097] (activator, activation, non-selective; pEC50 4.7; human; PMID 18391097)
- BCY15291 (inhibitor, inhibition; pKi 9.1; human; PMID 37433017)
- BCY15291 (inhibitor, inhibition; pKd 9.4; human; PMID 37433017)
- DX600 (inhibitor, inhibition; pKi 8.6; human; PMID 12606557)
- DX600 (inhibitor, inhibition; pKi 5.9; mouse; PMID 26851370)
- GR1.4 (inhibitor, inhibition, selective; pKi 8.7; human; PMID 41875055)
- GR3.1.2 (inhibitor, inhibition, selective; pKi 8.8; human; PMID 41875055)
- MLN-4760 (inhibitor, inhibition, selective; pIC50 9.4; human; PMID 18324760)
- compound 28 [PMID: 18324760] (inhibitor, inhibition; pKi 9.9; human; PMID 18324760)
- Abz-Ser-Pro-Tyr(NO2)-OH (binding, selective; human; PMID 12531198)
- CPS4 (binding; pIC50 6.2; human; PMID 34179347)

Rank order of potency: SARS-CoV-2 (1.2 nM); SARS-CoV (5 nM); Binding of hACE2 ectodomain to immobilised SB domains of the viral strains in a biolayer interferometry assay.|angiotensin I > angiotensin-(1-9) (Human)

Target: Angiotensin-converting enzyme 2
Family: M2: Angiotensin-converting enzymes (ACE and ACE2)
Genes: human ACE2; mouse Ace2; rat Ace2